MNXR174864: ATP phosphohydrolase (disaccharide-importing)

Reaction: H(+) (MNXM1) [side 1] + ADP (MNXM40333) [side 1] + 6-alpha-maltosylglucose (MNXM732025) [side 1] + phosphate (MNXM9) [side 1] = ATP (MNXM3) [side 1] + 6-alpha-maltosylglucose (MNXM732025) [side 2] + H2O (WATER) [side 1]
Mass and charge balanced. Transport between compartments.
EC numbers: 3.6.3.18 (Transferred entry: 7.5.2.2)

The same reaction in each source database:
- ModelSEED rxn18545 (ATP phosphohydrolase (disaccharide-importing); 3.6.3.18-RXN.ce.metaexp.CPD-13564_CPD-13564; oligosaccharide-transporting ATPase): H2O [inside] + ATP [inside] + alpha-D-glucopyranosyl-(1->4)-[alpha-D-glucopyranosyl-(1->6)]-D-glucose [outside] = ADP [inside] + Phosphate [inside] + H+ [inside] + alpha-D-glucopyranosyl-(1->4)-[alpha-D-glucopyranosyl-(1->6)]-D-glucose [inside]
